licofelone
Homo sapiens, Comparative Toxicogenomics Database, MeSH C088092

Effects on cell and tissue processes:
- licofelone results in decreased cellular metabolic process, in Hep G2 Cells (PMID 36617552)
- licofelone results in decreased cellular metabolic process, in Hepatocytes, Cell Line, Tumor (PMID 36617552)
